EC 1.8.1.9: thioredoxin-disulfide reductase (BRENDA) (part 8 of 22)

Cofactors (continued):
- NADPH; further papers [de Freitas 2011, Lu 2013, Bernal-Bayard 2014, Sasoni 2016, Perez-Ruiz 2014, Tamaki 2015, Temel 2017, Kashima 2003, Jung 2020, Mikheyeva 2019, Cejudo 2021, Montrichard 2019]
- NADPH (approximately four times more activity was evident with NADPH when compared to NADH); Mus musculus [Gray 2007]
- NADPH (dependent on); Hordeum vulgare, Chlorella vulgaris, Homo sapiens [Kirkensgaard 2009, Machida 2009, Rackham 2011]
- NADPH (higher affinity and catalytic efficiency with NADPH compared to NADH); Entamoeba histolytica [Arias 2012]
- NADPH (no substrate inhibition up to 0.1 mM); Babesia bovis [Regner 2014]
- NADPH (shows a high affinity for NADPH); Oryza sativa [Perez-Ruiz 2009a]
- NADPH (specific for); Escherichia coli, Rattus norvegicus, Arabidopsis thaliana, Triticum aestivum [Williams 1976, Larsson 1973, Jacquot 1994, Serrato 2002]
- NADPH (strictly dependent on NADPH, inactive with NADH); Cereibacter sphaeroides [Clement-Metral 1986]
- NADPH (the catalytic efficiency with NADPH is 2500fold higher than with NADH); Solanum lycopersicum [Dai 2011]
- NADPH (wild-type and mutants); Escherichia coli [Reynolds 2000]

Metals and ions:
- DmTR shows high catalytic activity without the presence of a selenocysteine; Drosophila melanogaster, Mus musculus [Eckenroth 2007a]
- TrxR-1(cyto) is not a selenoprotein; Drosophila melanogaster [Missirlis 2002]
- TrxR-1(mito) is not a selenoprotein; Drosophila melanogaster [Missirlis 2002]
- not a selenoenzyme, but instead contains a highly unusual redox-active Cys-Cys sequence; Anopheles gambiae [Bauer 2003a]
- selenoprotein; Homo sapiens [Rackham 2011]
- [Fe2S2]2+/+; Synechocystis sp. [Walters 2005]
- Na2SeO3 (enhances hepatic TrxR1 activity, but only on the condition that it causes liver injury); Mus musculus [Zhang 2008b]
- Pb2+ (10 mM, 220% of initial activity); Meleagris gallopavo [Temel 2017]
- Selenite (selenium treatment results in increased expression of almost all TrxR1 mRNA variants with increasing concentrations of selenite); Homo sapiens [Selenius 2008]
- selenium; Homo sapiens [Karunasinghe 2006]
- selenium (0.001 mM, 5fold increase of activity after 7 days); Homo sapiens [Powis 2006]
- selenium (TrxR1 contains a selenocysteine in the active site (Gly-Cys-SeCys-Gly)); Haemonchus contortus [Hudson 2010]
- selenium (TrxR1 is a selenoprotein that contains a selenocysteine residue at the penultimate C-terminal); Rattus norvegicus [Rengby 2009]
- selenium (all three isoenzymes of mammalian TrxR contain an essential selenocysteine residue, which is the target of several drugs in cancer treatment or mercury intoxication); Rattus norvegicus [Holmgren 2010]
- selenium (contains a selenocysteine in its active site); Homo sapiens [Ren 2018]
- selenium (contains an essential selenocysteine residue); Taenia crassiceps [Rendon 2004]
- selenium (selenocysteine-containing enzyme); Drosophila melanogaster [Jacob 2005]
- selenium (selenoenzyme); Fasciola hepatica, Homo sapiens, Mus musculus [Maggioli 2004, Rundloef 2007, Conrad 2009]
- selenium (selenoprotein); Homo sapiens, Rattus norvegicus, Bos taurus, Mus musculus [Nalvarte 2004, Rundlof 2004, Xia 2003, Conterato 2007, Yoo 2007, Turanov 2010a]
- selenium (selenoprotein, expression and function depends on adequate supply of selenium); Mus musculus [Kiermayer 2007]
- selenium (selenoprotein. TrxR1 is more sensitive to Se depletion than TrxR2, greater changes in liver than kidney. There is a prioritisation of TrxR2 over TrxR1 during Se deficiency such that TrxR1 expression is more sensitive to Se supply than TrxR2 but this sensitivity of TrxR1 is not fully accounted for by TrxR1 5' or 3'-untranslated region sequences when assessed using luciferase reporter constructs); Rattus norvegicus [Crosley 2007]
- selenium (the enzyme possesses selenium in the form of selenocysteine in the active site); Mus musculus, Rattus norvegicus [Hondal 2011]
- selenium (the presence of a selenium atom is not chemically required to catalyze the reduction of the disulfide bond of thioredoxin); Drosophila melanogaster, Mus musculus, Rattus norvegicus, Caenorhabditis elegans, Anopheles gambiae [Lacey 2008]
- selenium (thioredoxin reductase 1 is a selenoprotein, the oxidized enzyme presents a selenenylsulfide motif in trans-configuration, with the selenium atom of selenocysteine-498 positioned beneath the side chain of Tyr-116); Rattus norvegicus [Cheng 2009]
- selenium (thioredoxin reductase is a selenoprotein); Homo sapiens, Mus musculus [Arner 2009]
- selenocysteine; Mus musculus, Homo sapiens, Rattus norvegicus [Sun 2001]
- selenocysteine (contains selenocysteine as part of the redox active selenosulfide in the active center); Homo sapiens, Rattus norvegicus, Bos taurus [Liu 1997, Tamura 1996, Zhong 2000, Watabe 1999, Gorlatov 1999]
- selenocysteine (encoded by TGA stop codon); Rattus norvegicus, Bos taurus [Zhong 2000, Watabe 1999]
- selenocysteine (heparin affinity depends on the selenium content, binding can be induced by reduction of the enzyme with NADPH or tris-(2-carboxyethyl)phosphine); Homo sapiens [Gorlatov 1999]
- selenocysteine (isoform 1 contains 1 selenium per subunit, the mitochondrial isoform 2 contains 0.5 selenium per subunit); Homo sapiens [Gorlatov 1999]

Activators (+):
- carbon tetrachloride (causes marked increases in hepatic TrxR1 activity); Mus musculus [Zhang 2008b]
- cysteine; Triticum aestivum [Serrato 2002]
- cysteine (1 pair of redox active cysteines at the N-terminal active center and 1 pair of selenenylsulfide at the C-terminus, crucial for the reduction of thioredoxin); Plasmodium falciparum [Krnajski 2000]
- cysteine (1 redox-active disulfide per subunit); Escherichia coli [Lennon 1996]
- cysteine (2 pairs of cysteine residues, C32, C35 and C135, C138); Escherichia coli [Veine 1998]
- cysteine (C-terminal redox active disulfide); Drosophila melanogaster, Homo sapiens, Plasmodium falciparum [Gromer 2002, Missirlis 2002]
- cysteine (C-terminal redox active selenocysteine motif); Bos taurus [Watabe 1999]
- cysteine (at the active center, C88 and C93); Plasmodium falciparum [Gilberger 1997]
- cysteine (part of the active site); Cereibacter sphaeroides, Escherichia coli, Rattus norvegicus, Triticum aestivum, Arabidopsis thaliana, Homo sapiens, Drosophila melanogaster, Plasmodium falciparum [Clement-Metral 1986, O'Donnell 1985, Luthman 1982, Suske 1979, Jacquot 1994, Liu 1997, Arner 1995, Zhong 2000, Gromer 2002]
- EDTA (4% activity remaining without); Bos taurus [Watabe 1999]
- EDTA (if the concentration of EDTA in the reaction mixture is higher than 0.1 mM the enzyme shows full activity); Mus musculus, Homo sapiens [Turanov 2006]
- FADH2 (activates); Fasciola hepatica [Maggioli 2004]
- KCN; Escherichia coli [Moore 1964]
- phosphate (2fold activation); Escherichia coli [Williams 1976]
- phosphate (under growth conditions); Homo sapiens [Gorlatov 1999]
- Thioacetamide (causes marked increases in hepatic TrxR1 activity); Mus musculus [Zhang 2008b]

Inhibitors (-):
- 2-[(1-methylpropyl)dithio]-1H-imidazole (IV-2) causes the oxidation of cysteine residues from both thioredoxin reductase and thioredoxin, with only the latter leading to irreversible inhibition of protein function; Homo sapiens [Huber 2008]
- SecTRAPs (selenium compromised thioredoxin reductase-derived apoptotic proteins) can be formed from the selenoprotein thioredoxin reductase by targeting of its selenocysteine residue with electrophiles, or by its removal through C-terminal truncation. SecTRAPs are devoid of thioredoxin reductase activity but can induce rapid cell death in cultured cancer cell lines by a gain of function. Human and rat SecTRAPs induce cell death in human A549 and HeLa cells; Homo sapiens, Rattus norvegicus [Anestal 2008]
- black tea extract and theaflavins (mixture of theaflavin, theaflavin-3-monogallate, theaflavin-3'-monogallate and theaflavin-3,3'-digallate) inhibit the purified TrxR1 with IC50 44 mg/ml and 21 mg/ml, respectively. Kinetics of theaflavins exhibit a mixed type of competitive and non-competitive inhibition, with Kis 4 mg/ml and Kii 26 mg/ml against coenzyme NADPH, and with Kis 12 mg/ml and Kii 27 mg/ml against substrate 5,5'-dithiobis(2-nitrobenzoic acid); Homo sapiens [Du 2009]
- hypoxanthine/xanthine oxidase system and H2O2 in rheumatoid arthritis cells decrease thioredoxin reductase activity, which is found to be unchanged in osteoarthritis cells. H2O2 and superoxide anion cause a time-dependent accumulation of oxidized thioredoxin reductase and induces the formation of carbonyl groups in thioredoxin reductase protein in rheumatoid arthritis cells rather than osteoarthritis cells, and oxidizes the selenocysteine of the active site. The oxidation in thioredoxin reductase protein is irreversible in rheumatoid arthritis cells but not in osteoarthritis cells; Homo sapiens [Lemarechal 2007]
- no inhibition by Ca2+ or Co2+; Homo sapiens, Mus musculus [Turanov 2006]
- no inhibition with dinitrohalobenzene analogues: 1,4-dichlorobenzene, 1-chloro-4-nitrobenzene, 1-chloro-3,4-dinitrobenzene, 1-chloro-2,5-dinitrobenzene; Bos taurus, Homo sapiens [Nordberg 1998]
- not inhibited by 1-chloro-2,4-dinitrobenzene; Deinococcus radiophilus [Seo 2010]
- not inhibited by 2-methoxycinnamaldehyde and cinnamic acid; Homo sapiens [Chew 2010]
- not inhibited by 2-methoxycinnamaldehyde and cinnamic acid after 1 h of incubation; Rattus norvegicus [Chew 2010]
- not inhibited by trans-cinnamaldehyde and 2-hydroxycinnamaldehyde after 1 h of incubation; Escherichia coli [Chew 2010]
- quinols irreversible inhibit mammalian TrxR by targeting the penultimate C-terminal selenocysteine residue; Rattus norvegicus [Chew 2008]
- tetrahydrocurcumin has no significant effect on TxnRd activity at doses of up to 0.05 mM; Homo sapiens [Javvadi 2010]
- the enzyme is not inhibited by dimedone even at 150fold excess; Mus musculus [Snider 2010]
- transfection of HeLa cells with siRNA targeted against TrxR1 effectively decreases TrxR1 protein levels and activity relative to control cells. Trx1 oxidation is not an inevitable consequence of TrxR1 inhibition; Homo sapiens [Watson 2008]
- (1E,4E)-1,5-bis(3,4-dihydroxyphenyl)penta-1,4-dien-3-one; Sus scrofa [Liu 2008]
- (1E,4E)-1,5-bis(3,5-di-tert-butyl-4-hydroxyphenyl)penta-1,4-dien-3-one; Sus scrofa [Liu 2008]
- (1E,4E)-1,5-bis(3-bromo-4-hydroxy-5-methoxyphenyl)penta-1,4-dien-3-one; Sus scrofa [Liu 2008]
- (1E,4E)-1,5-bis(4-hydroxy-3,5-dimethoxyphenyl)penta-1,4-dien-3-one; Sus scrofa [Liu 2008]
- (1E,4E)-1,5-bis(4-hydroxyphenyl)penta-1,4-dien-3-one; Sus scrofa [Liu 2008]
- (1E,4Z,6E)-1,7-di-2-furyl-5-hydroxyhepta-1,4,6-trien-3-one; Homo sapiens [Qiu 2008]
- (1E,4Z,6E)-1-(2-bromophenyl)-5-hydroxy-7-(4-hydroxyphenyl)hepta-1,4,6-trien-3-one; Homo sapiens [Qiu 2008]
- (1E,4Z,6E)-1-[4-(dimethylamino)phenyl]-5-hydroxy-7-[5-(hydroxymethyl)-2-furyl]hepta-1,4,6-trien-3-one; Homo sapiens [Qiu 2008]
- (1E,4Z,6E)-5-hydroxy-1,7-bis(4-hydroxy-3-methoxyphenyl)hepta-1,4,6-trien-3-one; Homo sapiens [Qiu 2008]
- (1E,4Z,6E)-5-hydroxy-1,7-bis(5-methyl-2-furyl)hepta-1,4,6-trien-3-one; Homo sapiens [Qiu 2008]
- (1E,4Z,6E)-5-hydroxy-1-(4-hydroxy-3-methoxyphenyl)-7-(5-methyl-2-furyl)hepta-1,4,6-trien-3-one; Homo sapiens [Qiu 2008]
- (1E,4Z,6E)-5-hydroxy-1-(4-hydroxy-3-methoxyphenyl)-7-[5-(hydroxymethyl)-2-furyl]hepta-1,4,6-trien-3-one; Homo sapiens [Qiu 2008]
- (1E,4Z,6E)-5-hydroxy-1-(4-hydroxyphenyl)-7-(2-thienyl)hepta-1,4,6-trien-3-one; Homo sapiens [Qiu 2008]
- (1E,4Z,6E)-5-hydroxy-7-(4-hydroxy-3-methoxyphenyl)-1-(4-hydroxyphenyl)hepta-1,4,6-trien-3-one; Homo sapiens [Qiu 2008]
- (1E,4Z,6E)-5-hydroxy-7-(4-hydroxy-3-methoxyphenyl)-1-phenylhepta-1,4,6-trien-3-one; Homo sapiens [Qiu 2008]
- (1E,4Z,6E)-5-hydroxy-7-(4-hydroxyphenyl)-1-(3,4,5-trimethoxyphenyl)hepta-1,4,6-trien-3-one; Homo sapiens [Qiu 2008]
- (1E,4Z,6E)-5-hydroxy-7-(4-hydroxyphenyl)-1-phenylhepta-1,4,6-trien-3-one; Homo sapiens [Qiu 2008]
- (1E,4Z,6E)-5-hydroxy-7-[5-(hydroxymethyl)-2-furyl]-1-(3,4,5-trimethoxyphenyl)hepta-1,4,6-trien-3-one; Homo sapiens [Qiu 2008]
- (1E,4Z,6E)-5-hydroxy-7-[5-(hydroxymethyl)-2-furyl]-1-(4-methoxyphenyl)hepta-1,4,6-trien-3-one; Homo sapiens [Qiu 2008]
- (1E,4Z,6E)-5-hydroxy-7-[5-(hydroxymethyl)-2-furyl]-1-phenylhepta-1,4,6-trien-3-one; Homo sapiens [Qiu 2008]
- (2E,5E)-2,5-bis(3,4-dihydroxybenzylidene)cyclopentanone; Sus scrofa [Liu 2008]
- (2E,5E)-2,5-bis(3-bromo-4-hydroxy-5-methoxybenzylidene)cyclopentanone; Sus scrofa [Liu 2008]
- (2E,5E)-2,5-bis(4-hydroxybenzylidene)cyclopentanone; Sus scrofa [Liu 2008]
- (2E,5E)-2,5-bis[(3,5-di-tert-butyl-4-hydroxyphenyl)methylidene]cyclopentanone; Sus scrofa [Liu 2008]
- (2E,5E)-2,5-bis[(4-hydroxy-3,5-dimethoxyphenyl)methylidene]cyclopentanone; Sus scrofa [Liu 2008]
- (2E,6E)-2,6-bis(3,4-dihydroxybenzylidene)cyclohexanone; Sus scrofa [Liu 2008]
- (2E,6E)-2,6-bis(3-bromo-4-hydroxy-5-methoxybenzylidene)cyclohexanone; Sus scrofa [Liu 2008]
- (2E,6E)-2,6-bis(4-hydroxybenzylidene)cyclohexanone; Sus scrofa [Liu 2008]
- (2E,6E)-2,6-bis[(3,4-dimethoxyphenyl)methylidene]cyclohexanone; Sus scrofa [Liu 2008]
- (2E,6E)-2,6-bis[(4-hydroxy-3,5-dimethoxyphenyl)methylidene]cyclohexanone; Sus scrofa [Liu 2008]
- (2E,6E)-2-(4-hydroxybenzylidene)-6-(4-hydroxy-3-methoxybenzylidene)cyclohexanone; Homo sapiens [Qiu 2008]
- (2E,6E)-2-[(4-hydroxyphenyl)methylidene]-6-[(3,4,5-trimethoxyphenyl)methylidene]cyclohexanone; Homo sapiens [Qiu 2008]
- (3E,5E)-3,5-bis(3,4-dihydroxybenzylidene)piperidin-4-one; Sus scrofa [Liu 2008]
- (3E,5E)-3,5-bis(3-bromo-4-hydroxy-5-methoxybenzylidene)piperidin-4-one; Sus scrofa [Liu 2008]
- (3E,5E)-3,5-bis(4-hydroxybenzylidene)-4-oxopiperidinium; Sus scrofa [Liu 2008]
- (3E,5E)-3,5-bis[(3,4-dimethoxyphenyl)methylidene]piperidin-4-one; Sus scrofa [Liu 2008]
- (3E,5E)-3,5-bis[(4-hydroxy-3,5-dimethoxyphenyl)methylidene]piperidin-4-one; Sus scrofa [Liu 2008]
- (3E,5E)-3-[(2,5-di-tert-butyl-4-hydroxyphenyl)methylidene]-5-[(3,5-di-tert-butyl-4-hydroxyphenyl)methylidene]piperidin-4-one; Sus scrofa [Liu 2008]
- (4-ammoniothiophenolato)(2,2':6',2''-terpyridine)platinum(II) chloride; Homo sapiens [Lo 2009]
- (4-ammoniothiophenolato)(4'-toyl-2,2':6',2''-terpyridine)platinum(II) nitrate; Homo sapiens [Lo 2009]
- (4-hydroxylthiophenolato)(2,2':6',2''-terpyridine)platinum(II) chloride; Homo sapiens [Lo 2009]
- (4-hydroxylthiophenolato)(4'-toyl-2,2':6',2''-terpyridine)platinum(II) chloride; Homo sapiens [Lo 2009]
- (4-methylpyrimidine-2-thiolato-kappaS)(1,3,5-triaza-7-phosphatricyclo[3.3.1.13,7]decane-kappaP)gold; Homo sapiens [Vergara 2010]
- (4-methylpyrimidine-2-thiolato-kappaS)[1,1'-(1,3,7-triaza-5-phosphabicyclo[3.3.1]nonane-3,7-diyl-kappaP)diethanone]gold; Homo sapiens [Vergara 2010]
- (N-acetyl-4-aminothiophenolato)(2,2':6',2''-terpyridine)platinum(II) chloride; Homo sapiens [Lo 2009]
- (N-acetyl-4-aminothiophenolato)(4'-toyl-2,2':6',2''-terpyridine)platinum(II) nitrate; Homo sapiens [Lo 2009]
- (pyridine-2-thiolato-kappaS)(1,3,5-triaza-7-phosphatricyclo[3.3.1.13,7]decane-kappaP)gold; Homo sapiens [Vergara 2010]
- (pyridine-2-thiolato-kappaS)[1,1'-(1,3,7-triaza-5-phosphabicyclo[3.3.1]nonane-3,7-diyl-kappaP)diethanone]gold; Homo sapiens [Vergara 2010]
- (pyrimidine-2-thiolato-kappaS)(1,3,5-triaza-7-phosphatricyclo[3.3.1.13,7]decane-kappaP)gold; Homo sapiens [Vergara 2010]
- 1,1'-sulfanediylbis(2,4-dinitrobenzene) (IC50: 0.0005 mM); Plasmodium falciparum [Andricopulo 2006]
- 1,1'-sulfanediylbis(2,4-dinitrobenzene) (IC50: 0.004 mM); Homo sapiens [Andricopulo 2006]
- 1,1'-sulfanediylbis[2-nitro-4-(trifluoromethyl)benzene] (IC50: 0.02 mM); Plasmodium falciparum [Andricopulo 2006]
- 1,1'-sulfanediylbis[2-nitro-4-(trifluoromethyl)benzene] (IC50: 0.15 mM); Homo sapiens [Andricopulo 2006]
- 1,2-[bis(1,2-benzisoselenazolone-3(2H)-ketone)]ethane (apoptosis induced by the inhibitor is through Bcl-2/Bax and caspase-3 pathways); Homo sapiens [Peng 2008]
- 1,3-dinitro-5-(trifluoromethyl)benzene (IC50: 0.03 mM); Plasmodium falciparum [Andricopulo 2006]
- 1,3-dinitro-5-(trifluoromethyl)benzene (IC50: 0.2 mM); Homo sapiens [Andricopulo 2006]
- 1,4-dihydroxyanthroquinone; Rattus norvegicus [Sorrentino 2011]
- 1,8-dihydroxyanthroquinone; Rattus norvegicus [Sorrentino 2011]

References:
[Williams 1976] Williams, C.H. Flavin-containing dehydrogenases (1976), The Enzymes, 3rd Ed. (Boyer, P. D. , ed. ), 13, 89-173.
[Clement-Metral 1986] Clement-Metral, J.D.; Höög, J.O.; Holmgren, A. Characterization of the thioredoxin system in the facultative phototroph Rhodobacter sphaeroides Y [published erratum appears in Eur J Biochem 1987 May 4;164(3):713] (1986), Eur. J. Biochem., 161, 119-126.
[O'Donnell 1985] O'Donnell, M.E.; Williams, C.H. Reaction of both active site thiols of reduced thioredoxin reductase with N-ethylmaleimide (1985), Biochemistry, 24, 7617-7621.
[Luthman 1982] Luthman, M.; Holmgren, A. Rat liver thioredoxin and thioredoxin reductase: purification and characterization (1982), Biochemistry, 21, 6628-6633.
[Suske 1979] Suske, G.; Wagner, W.; Follmann, H. NADPH-dependent thioredoxin reductase and a new thioredoxinn from wheat (1979), Z. Naturforsch. C, 34, 214-221.
[Larsson 1973] Larsson, A. Thioredoxin reductase from rat liver (1973), Eur. J. Biochem., 35, 346-349.
[Moore 1964] Moore, E.C.; Reichard, P.; Thelander, L. Enzymatic synthesis of desoxyribonucleotides. V. Purification and properties of thioredoxin reductase from Escherichia coli B (1964), J. Biol. Chem., 239, 3445-3452.
[Jacquot 1994] Jacquot, J.P.; Rivera-Madrid, R.; Marinho, P.; Kollarova, M.; Le Marechal, P.; Miginiac-Maslow, M.; Meyer, Y. Arabidopsis thaliana NADPH thioredoxin reductase. cDNA characterization and expression of the recombinant protein in Escherichia coli (1994), J. Mol. Biol., 235, 1357-1363.
[Lennon 1996] Lennon, B.W.; Williams, C.H., Jr. Enzyme-monitored turnover of Escherichia coli thioredoxin reductase: insights for catalysis (1996), Biochemistry, 35, 4704-4712.
[Serrato 2002] Serrato, A.J.; Perez-Ruiz, J.M.; Cejudo, F.J. Cloning of thioredoxin h reductase and characterization of the thioredoxin reductase-thioredoxin h system from wheat (2002), Biochem. J., 367, 491-497.
[Krnajski 2000] Krnajski, Z.; Gilberger, T.W.; Walter, R.D.; Muller, S. Intersubunit interactions in Plasmodium falciparum thioredoxin reductase (2000), J. Biol. Chem., 275, 40874-40878.
[Liu 1997] Liu, S.Y.; Stadtman, T. Heparin-binding properties of selenium-containing thioredoxin reductase from HeLa cells and human lung adenocarcinoma cells (1997), Proc. Natl. Acad. Sci. USA, 94, 6138-6141.
[Tamura 1996] Tamura, T.; Stadtman, T.C. A new selenoprotein from human lung adenocarcinoma cells: purification, properties, and thioredoxin reductase activity (1996), Proc. Natl. Acad. Sci. USA, 93, 1006-1011.
[Arner 1995] Arner, E.S.J.; Bjoernstedt, M.; Holmgren, A. 1-Chloro-2,4-dinitrobenzene is an irreversible inhibitor of human thioredoxin reductase. Loss of thioredoxin disulfide reductase activity is accompanied by a large increase in NADPH oxidase activity (1995), J. Biol. Chem., 270, 3479-3482.
[Zhong 2000] Zhong, L.; Holmgren, A. Essential role of selenium in the catalytic activities of mammalian thioredoxin reductase revealed by characterization of recombinant enzymes with selenocysteine mutations (2000), J. Biol. Chem., 275, 18121-18128.
[Gilberger 1997] Gilberger, T.W.; Walter, R.D.; Muller, S. Identification and characterization of the functional amino acids at the active site of the large thioredoxin reductase from Plasmodium falciparum (1997), J. Biol. Chem., 272, 29584-29589.
[Nordberg 1998] Nordberg, J.; Zhong, L.; Holmgren, A.; Arner, E.S.J. Mammalian thioredoxin reductase is irreversibly inhibited by dinitrohalobenzenes by alkylation of both the redox active selenocysteine and its neighboring cysteine residue (1998), J. Biol. Chem., 273, 10835-10842.
[Sun 2001] Sun, Q.A.; Zappacosta, F.; Factor, V.M.; Wirth, P.J.; Hatfield, D.L.; Gladyshev, V.N. Heterogeneity within animal thioredoxin reductases. Evidence for alternative first exon splicing (2001), J. Biol. Chem., 276, 3106-3114.
[Veine 1998] Veine, D.M.; Mulrooney, S.B.; Wang, P.F.; Williams, C.H., Jr. Formation and properties of mixed disulfides between thioredoxin reductase from Escherichia coli and thioredoxin: evidence that cysteine-138 functions to initiate dithiol-disulfide interchange and to accept the reducing equivalent from reduced flavin (1998), Protein Sci., 7, 1441-1450.
[Gromer 2002] Gromer, S.; Gross, J.H. Methylseleninate is a substrate rather than an inhibitor of mammalian thioredoxin reductase: implications for the antitumor effects of selenium (2002), J. Biol. Chem., 277, 9701-9706.
[Missirlis 2002] Missirlis, F.; Ulschmid, J.K.; Hirosawa-Takamori, M.; Gronke, S.; Schafer, U.; Becker, K.; Phillips, J.P.; Jackle, H. Mitochondrial and cytoplasmic thioredoxin reductase variants encoded by a single Drosophila gene are both essential for viability (2002), J. Biol. Chem., 277, 11521-11526.
[Reynolds 2000] Reynolds, C.M.; Poole, L.B. Attachment of the N-terminal domain of Salmonella typhimurium AhpF to Escherichia coli thioredoxin reductase confers AhpC reductase activity but does not affect thioredoxin reductase activity (2000), Biochemistry, 39, 8859-8869.
[Watabe 1999] Watabe, S.; Makino, Y.; Ogawa, K.; Hiroi, T.; Yamamoto, Y.; Takahashi, S.Y. Mitochondrial thioredoxin reductase in bovine adrenal cortex its purification, properties, nucleotide/amino acid sequences, and identification of selenocysteine (1999), Eur. J. Biochem., 264, 74-84.
[Gorlatov 1999] Gorlatov, S.N.; Stadtman, T.C. Human selenium-dependent thioredoxin reductase from HeLa cells: properties of forms with differing heparin affinities (1999), Arch. Biochem. Biophys., 369, 133-142.
[Bauer 2003a] Bauer, H.; Gromer, S.; Urbani, A.; Schnölzer, M.; Schirmer, R.H.; Müller, H.M. Thioredoxin reductase from the malaria mosquito Anopheles gambiae (2003), Eur. J. Biochem., 270, 4272-4281.
[Jacob 2005] Jacob, J.; Schirmer, R.H.; Gromer, S. The conserved histidine 106 of large thioredoxin reductases is likely to have a structural role but not a base catalyst function (2005), FEBS Lett., 579, 745-748.
[Nalvarte 2004] Nalvarte, I.; Damdimopoulos, A.E.; Spyrou, G. Human mitochondrial thioredoxin reductase reduces cytochrome c and confers resistance to complex III inhibition (2004), Free Radic. Biol. Med., 36, 1270-1278.
[Rundlof 2004] Rundlof, A.K.; Janard, M.; Miranda-Vizuete, A.; Arner, E.S.J. Evidence for intriguingly complex transcription of human thioredoxin reductase 1 (2004), Free Radic. Biol. Med., 36, 641-656.
[Xia 2003] Xia, L.; Nordman, T.; Olsson, J.M.; Damdimopoulos, A.; Bjorkhem-Bergman, L.; Nalvarte, I.; Eriksson, L.C.; Arner, E.S.; Spyrou, G.; Bjornstedt, M. The mammalian cytosolic selenoenzyme thioredoxin reductase reduces ubiquinone. A novel mechanism for defense against oxidative stress (2003), J. Biol. Chem., 278, 2141-2146.
[Maggioli 2004] Maggioli, G.; Piacenza, L.; Carambula, B.; Carmona, C. Purification, characterization, and immunolocalization of a thioredoxin reductase from adult (2004), J. Parasitol., 90, 205-211.
[Rendon 2004] Rendon, J.L.; del Arenal, I.P.; Guevara-Flores, A.; Uribe, A.; Plancarte, A.; Mendoza-Hernandez, G. Purification, characterization and kinetic properties of the multifunctional thioredoxin-glutathione reductase from Taenia crassiceps metacestode (cysticerci) (2004), Mol. Biochem. Parasitol., 133, 61-69.
[Andricopulo 2006] Andricopulo, A.D.; Akoachere, M.B.; Krogh, R.; Nickel, C.; McLeish, M.J.; Kenyon, G.L.; Arscott, L.D.; Williams, C.H.; Davioud-Charvet, E.; Becker, K. Specific inhibitors of Plasmodium falciparum thioredoxin reductase as potential antimalarial agents (2006), Bioorg. Med. Chem. Lett., 16, 2283-2292.
[Walters 2005] Walters, E.M.; Garcia-Serres, R.; Jameson, G.N.; Glauser, D.A.; Bourquin, F.; Manieri, W.; Schuermann, P.; Johnson, M.K.; Huynh, B.H. Spectroscopic characterization of site-specific [Fe(4)S(4)] cluster chemistry in ferredoxin:thioredoxin reductase: implications for the catalytic mechanism (2005), J. Am. Chem. Soc., 127, 9612-9624.
[Turanov 2006] Turanov, A.A.; Su, D.; Gladyshev, V.N. Characterization of alternative cytosolic forms and cellular targets of mouse mitochondrial thioredoxin reductase (2006), J. Biol. Chem., 281, 22953-22963.
[Gray 2007] Gray, J.P.; Heck, D.E.; Mishin, V.; Smith, P.J.; Hong, J.Y.; Thiruchelvam, M.; Cory-Slechta, D.A.; Laskin, D.L.; Laskin, J.D. Paraquat increases cyanide-insensitive respiration in murine lung epithelial cells by activating an NAD(P)H: paraquat oxidoreductase: Identification of the enzyme as thioredoxin reductase (2007), J. Biol. Chem., 282, 7939-7949.
[Karunasinghe 2006] Karunasinghe, N.; Ferguson, L.R.; Tuckey, J.; Masters, J. Hemolysate thioredoxin reductase and glutathione peroxidase activities correlate with serum selenium in a group of New Zealand men at high prostate cancer risk (2006), J. Nutr., 136, 2232-2235.
[Powis 2006] Powis, G.; Wipf, P.; Lynch, S.M.; Birmingham, A.; Kirkpatrick, D.L. Molecular pharmacology and antitumor activity of palmarumycin-based inhibitors of thioredoxin reductase (2006), Mol. Cancer Ther., 5, 630-636.
[Crosley 2007] Crosley, L.K.; Meplan, C.; Nicol, F.; Rundloef, A.K.; Arner, E.S.; Hesketh, J.E.; Arthur, J.R. Differential regulation of expression of cytosolic and mitochondrial thioredoxin reductase in rat liver and kidney (2007), Arch. Biochem. Biophys., 459, 178-188.
[Conterato 2007] Conterato, G.M.; Augusti, P.R.; Somacal, S.; Einsfeld, L.; Sobieski, R.; Torres, J.R.; Emanuelli, T. Effect of lead acetate on cytosolic thioredoxin reductase activity and oxidative stress parameters in rat kidneys (2007), Basic Clin. Pharmacol. Toxicol., 101, 96-100.
[Watson 2008] Watson, W.H.; Heilman, J.M.; Hughes, L.L.; Spielberger, J.C. Thioredoxin reductase-1 knock down does not result in thioredoxin-1 oxidation (2008), Biochem. Biophys. Res. Commun., 368, 832-836.
[Selenius 2008] Selenius, M.; Fernandes, A.P.; Brodin, O.; Bjoernstedt, M.; Rundloef, A.K. Treatment of lung cancer cells with cytotoxic levels of sodium selenite: effects on the thioredoxin system (2008), Biochem. Pharmacol., 75, 2092-2099.
[Eckenroth 2007a] Eckenroth, B.E.; Rould, M.A.; Hondal, R.J.; Everse, S.J. Structural and biochemical studies reveal differences in the catalytic mechanisms of mammalian and Drosophila melanogaster thioredoxin reductases (2007), Biochemistry, 46, 4694-4705.
[Kiermayer 2007] Kiermayer, C.; Michalke, B.; Schmidt, J.; Brielmeier, M. Effect of selenium on thioredoxin reductase activity in Txnrd1 or Txnrd2 hemizygous mice (2007), Biol. Chem., 388, 1091-1097.
[Qiu 2008] Qiu, X.; Liu, Z.; Shao, W.Y.; Liu, X.; Jing, D.P.; Yu, Y.J.; An, L.K.; Huang, S.L.; Bu, X.Z.; Huang, Z.S.; Gu, L.Q. Synthesis and evaluation of curcumin analogues as potential thioredoxin reductase inhibitors (2008), Bioorg. Med. Chem., 16, 8035-8041.
[Liu 2008] Liu, Z.; Du, Z.Y.; Huang, Z.S.; Lee, K.S.; Gu, L.Q. Inhibition of thioredoxin reductase by curcumin analogs (2008), Biosci. Biotechnol. Biochem., 72, 2214-2218.
[Rundloef 2007] Rundloef, A.; Fernandes, A.P.; Selenius, M.; Babic, M.; Shariatgorji, M.; Nilsonne, G.; Ilag, L.L.; Dobra, K.; Bjoernstedt, M. Quantification of alternative mRNA species and identification of thioredoxin reductase 1 isoforms in human tumor cells (2007), Differentiation, 75, 123-132.
[Chew 2008] Chew, E.H.; Lu, J.; Bradshaw, T.D.; Holmgren, A. Thioredoxin reductase inhibition by antitumor quinols: a quinol pharmacophore effect correlating to antiproliferative activity (2008), FASEB J., 22, 2072-2083.
[Lemarechal 2007] Lemarechal, H.; Anract, P.; Beaudeux, J.L.; Bonnefont-Rousselot, D.; Ekindjian, O.G.; Borderie, D. Impairment of thioredoxin reductase activity by oxidative stress in human rheumatoid synoviocytes (2007), Free Radic. Res., 41, 688-698.
[Peng 2008] Peng, Z.F.; Lan, L.X.; Zhao, F.; Li, J.; Tan, Q.; Yin, H.W.; Zeng, H.H. A novel thioredoxin reductase inhibitor inhibits cell growth and induces apoptosis in HL-60 and K562 cells (2008), J. Zhejiang Univ. Sci. B, 9, 16-21.
[Huber 2008] Huber, K.; Patel, P.; Zhang, L.; Evans, H.; Westwell, A.D.; Fischer, P.M.; Chan, S.; Martin, S. 2-[(1-methylpropyl)dithio]-1H-imidazole inhibits tubulin polymerization through cysteine oxidation (2008), Mol. Cancer Ther., 7, 143-151.
[Yoo 2007] Yoo, M.H.; Xu, X.M.; Carlson, B.A.; Patterson, A.D.; Gladyshev, V.N.; Hatfield, D.L. Targeting thioredoxin reductase 1 reduction in cancer cells inhibits self-sufficient growth and DNA replication (2007), PLoS ONE, 2, e1112.
[Anestal 2008] Anestal, K.; Prast-Nielsen, S.; Cenas, N.; Arner, E.S. Cell death by SecTRAPs: thioredoxin reductase as a prooxidant killer of cells (2008), PLoS ONE, 3, e1846.
[Zhang 2008b] Zhang, J.; Wang, H.; Peng, D.; Taylor, E.W. Further insight into the impact of sodium selenite on selenoenzymes: high-dose selenite enhances hepatic thioredoxin reductase 1 activity as a consequence of liver injury (2008), Toxicol. Lett., 176, 223-229.
[Kirkensgaard 2009] Kirkensgaard, K.G.; Haegglund, P.; Finnie, C.; Svensson, B.; Henriksen, A. Structure of Hordeum vulgare NADPH-dependent thioredoxin reductase 2. Unwinding the reaction mechanism (2009), Acta Crystallogr. Sect. D, 65, 932-941.
[Lacey 2008] Lacey, B.M.; Eckenroth, B.E.; Flemer, S.; Hondal, R.J. Selenium in thioredoxin reductase: a mechanistic perspective (2008), Biochemistry, 47, 12810-12821.
[Conrad 2009] Conrad, M. Transgenic mouse models for the vital selenoenzymes cytosolic thioredoxin reductase, mitochondrial thioredoxin reductase and glutathione peroxidase 4 (2009), Biochim. Biophys. Acta, 1790, 1575-1585.
[Arner 2009] Arner, E.S. Focus on mammalian thioredoxin reductases--important selenoproteins with versatile functions (2009), Biochim. Biophys. Acta, 1790, 495-526.
[Du 2009] Du, Y.; Wu, Y.; Cao, X.; Cui, W.; Zhang, H.; Tian, W.; Ji, M.; Holmgren, A.; Zhong, L. Inhibition of mammalian thioredoxin reductase by black tea and its constituents: implications for anticancer actions (2009), Biochimie, 91, 434-444.
[Perez-Ruiz 2009a] Perez-Ruiz, J.M.; Cejudo, F.J. A proposed reaction mechanism for rice NADPH thioredoxin reductase C, an enzyme with protein disulfide reductase activity (2009), FEBS Lett., 583, 1399-1402.
[Rengby 2009] Rengby, O.; Cheng, Q.; Vahter, M.; Joernvall, H.; Arner, E.S. Highly active dimeric and low-activity tetrameric forms of selenium-containing rat thioredoxin reductase 1 (2009), Free Radic. Biol. Med., 46, 893-904.
[Chew 2010] Chew, E.H.; Nagle, A.A.; Zhang, Y.; Scarmagnani, S.; Palaniappan, P.; Bradshaw, T.D.; Holmgren, A.; Westwell, A.D. Cinnamaldehydes inhibit thioredoxin reductase and induce Nrf2: potential candidates for cancer therapy and chemoprevention (2010), Free Radic. Biol. Med., 48, 98-111.
[Cheng 2009] Cheng, Q.; Sandalova, T.; Lindqvist, Y.; Arner, E.S. Crystal structure and catalysis of the selenoprotein thioredoxin reductase 1 (2009), J. Biol. Chem., 284, 3998-4008.
[Hondal 2011] Hondal, R.J.; Ruggles, E.L. Differing views of the role of selenium in thioredoxin reductase (2011), Amino Acids, 41, 73-89.
[Holmgren 2010] Holmgren, A.; Lu, J. Thioredoxin and thioredoxin reductase: current research with special reference to human disease (2010), Biochem. Biophys. Res. Commun., 396, 120-124.
[Turanov 2010a] Turanov, A.A.; Kehr, S.; Marino, S.M.; Yoo, M.H.; Carlson, B.A.; Hatfield, D.L.; Gladyshev, V.N. Mammalian thioredoxin reductase 1: roles in redox homoeostasis and characterization of cellular targets (2010), Biochem. J., 430, 285-293.
[Sorrentino 2011] Sorrentino, F.; Karioti, A.; Gratteri, P.; Rigobello, M.P.; Scutari, G.; Messori, L.; Bindoli, A.; Chioccioli, M.; Gabbiani, C.; Bergonzi, M.C.; Bilia, A.R. Hypericins and thioredoxin reductase: Biochemical and docking studies disclose the molecular basis for effective inhibition by naphthodianthrones (2011), Bioorg. Med. Chem., 19, 631-641.
[Machida 2009] Machida, T.; Kato, E.; Ishibashi, A.; Sato, J.; Kawasaki, S.; Niimura, Y.; Honjoh, K.; Miyamoto, T. Expression pattern of a chloroplast NADPH-dependent thioredoxin reductase in Chlorella vulgaris during hardening and its interaction with 2-Cys peroxiredoxin (2009), Biosci. Biotechnol. Biochem., 73, 695-701.
[Javvadi 2010] Javvadi, P.; Hertan, L.; Kosoff, R.; Datta, T.; Kolev, J.; Mick, R.; Tuttle, S.W.; Koumenis, C. Thioredoxin reductase-1 mediates curcumin-induced radiosensitization of squamous carcinoma cells (2010), Cancer Res., 70, 1941-1950.
[Vergara 2010] Vergara, E.; Casini, A.; Sorrentino, F.; Zava, O.; Cerrada, E.; Rigobello, M.P.; Bindoli, A.; Laguna, M.; Dyson, P.J. Anticancer therapeutics that target selenoenzymes: synthesis, characterization, in vitro cytotoxicity, and thioredoxin reductase inhibition of a series of gold(I) complexes containing hydrophilic phosphine ligands (2010), ChemMedChem, 5, 96-102.
[Lo 2009] Lo, Y.C.; Ko, T.P.; Su, W.C.; Su, T.L.; Wang, A.H. Terpyridine-platinum(II) complexes are effective inhibitors of mammalian topoisomerases and human thioredoxin reductase 1 (2009), J. Inorg. Biochem., 103, 1082-1092.
[Hudson 2010] Hudson, A.L.; Sotirchos, I.M.; Davey, M.W. Substrate specificity of the mitochondrial thioredoxin reductase of the parasitic nematode Haemonchus contortus (2010), Parasitol. Res., 107, 487-493.
[Snider 2010] Snider, G.; Grout, L.; Ruggles, E.L.; Hondal, R.J. Methaneseleninic acid is a substrate for truncated mammalian thioredoxin reductase: implications for the catalytic mechanism and redox signaling (2010), Biochemistry, 49, 10329-10338.
[Arias 2012] Arias, D.G.; Regner, E.L.; Iglesias, A.A.; Guerrero, S.A. Entamoeba histolytica thioredoxin reductase: molecular and functional characterization of its atypical properties (2012), Biochim. Biophys. Acta, 1820, 1859-1866.
[Dai 2011] Dai, C.; Wang, M.H. Isolation and characterization of thioredoxin and NADPH-dependent thioredoxin reductase from tomato (Solanum lycopersicum) (2011), BMB Rep., 44, 692-697.
[Rackham 2011] Rackham, O.; Shearwood, A.M.; Thyer, R.; McNamara, E.; Davies, S.M.; Callus, B.A.; Miranda-Vizuete, A.; Berners-Price, S.J.; Cheng, Q.; Arner, E.S.; Filipovska, A. Substrate and inhibitor specificities differ between human cytosolic and mitochondrial thioredoxin reductases: Implications for development of specific inhibitors (2011), Free Radic. Biol. Med., 50, 689-699.
[Seo 2010] Seo, H.J.; Lee, Y.N. Characterization of Deinococcus radiophilus thioredoxin reductase active with both NADH and NADPH (2010), J. Microbiol., 48, 637-643.
[de Freitas 2011] de Freitas, A.S.; Rocha, J.B. Diphenyl diselenide and analogs are substrates of cerebral rat thioredoxin reductase: a pathway for their neuroprotective effects (2011), Neurosci. Lett., 503, 1-5.
[Regner 2014] Regner, E.L.; Thompson, C.S.; Iglesias, A.A.; Guerrero, S.A.; Arias, D.G. Biochemical characterization of thioredoxin reductase from Babesia bovis (2014), Biochimie, 99, 44-53 .
[Lu 2013] Lu, J.; Vlamis-Gardikas, A.; Kandasamy, K.; Zhao, R.; Gustafsson, T.; Engstrand, L.; Hoffner, S.; Engman, L.; Holmgren, A. Inhibition of bacterial thioredoxin reductase An antibiotic mechanism targeting bacteria lacking glutathione (2013), FASEB J., 27, 1394-1403 .
[Bernal-Bayard 2014] Bernal-Bayard, P.; Ojeda, V.; Hervas, M.; Cejudo, F.J.; Navarro, J.A.; Velazquez-Campoy, A.; Perez-Ruiz, J.M. Molecular recognition in the interaction of chloroplast 2-Cys peroxiredoxin with NADPH-thioredoxin reductase C (NTRC) and thioredoxin x (2014), FEBS Lett., 588, 4342-4347 .
[Sasoni 2016] Sasoni, N.; Iglesias, A.A.; Guerrero, S.A.; Arias, D.G. Functional thioredoxin reductase from pathogenic and free-living Leptospira spp. (2016), Free Radic. Biol. Med., 97, 1-13 .
[Perez-Ruiz 2014] Perez-Ruiz, J.; Guinea, M.; Puerto-Galan, L.; Cejudo, F. NADPH thioredoxin reductase C is involved in redox regulation of the Mg-chelatase I subunit in Arabidopsis thaliana chloroplasts (2014), Mol. Plant, 7, 1252-1255 .
[Tamaki 2015] Tamaki, S.; Maruta, T.; Sawa, Y.; Shigeoka, S.; Ishikawa, T. Biochemical and physiological analyses of NADPH-dependent thioredoxin reductase isozymes in Euglena gracilis (2015), Plant Sci., 236, 29-36 .
[Temel 2017] Temel, Y.; Kufrevioglu, Ã.; Ciftci, M. Investigation of the effects of purification and characterization of turkey (Meleagris gallopavo) liver mitochondrial thioredoxin reductase enzyme and some metal ions on enzyme activity (2017), Turk. J. Chem., 41, 48-60 .
[Kashima 2003] Kashima, Y.; Ishikawa, K. A hyperthermostable novel protein-disulfide oxidoreductase is reduced by thioredoxin reductase from hyperthermophilic archaeon Pyrococcus horikoshii (2003), Arch. Biochem. Biophys., 418, 179-185 .
[Jung 2020] Jung, H.-C.; Lim , J.K.; Yang, T.-J.; Kang, S.G.; Lee, H.S. Direct electron transfer between the frhAGB-encoded hydrogenase and thioredoxin reductase in the nonmethanogenic archaeon Thermococcus onnurineus NA1 (2020), Appl. Environ. Microbiol., 86, e02630-19 .
[Ren 2018] Ren, X.; Zou, L.; Lu, J.; Holmgren, A. Selenocysteine in mammalian thioredoxin reductase and application of ebselen as a therapeutic (2018), Free Radic. Biol. Med., 127, 238-247 .
[Mikheyeva 2019] Mikheyeva, I.; Thomas, J.; Kolar, S.; Corvaglia, A.; Gaia, N.; Leo, S.; Francois, P.; Liu, G.; Rawat, M.; Cheung, A. YpdA, a putative bacillithiol disulfide reductase, contributes to cellular redox homeostasis and virulence in Staphylococcus aureus (2019), Mol. Microbiol., 111, 1039-1056 .
[Cejudo 2021] Cejudo, F.J.; Gonzalez, M.C.; Perez-Ruiz, J.M. Redox regulation of chloroplast metabolism (2021), Plant Physiol., 186, 9-21 .
[Montrichard 2019] Montrichard, F.; Frendo, P.; Rey, P.; Buchanan, B. Role of thioredoxins and NADP-thioredoxin reductases in legume seeds and seedlings (2019), The Model Legume Medicago truncatula (ed. de Bruijn F.), 2019, 80-91 .